# Phosphorylation: reactions of human microbiome metabolites (part 2 of 2)

Source: MiMeDB, the Microbial Metabolites Database

## Reactions (main precursor => main product)
Galactitol => L-Histidine; enzyme: PTS system galactitol-specific EIIB component; found in 4 microbes, among them Escherichia coli, Shigella flexneri; source RHEA
D-Fructofuranose => L-Histidine; enzyme: PTS system fructose-specific EIIB component; found in 25 microbes, among them Haloferax volcanii, Escherichia coli, Xanthomonas campestris, Rhodobacter capsulatus, Bacillus subtilis, Haemophilus influenzae, Mycoplasma genitalium, Shigella flexneri, Mycoplasma pneumoniae, Vibrio cholerae; source RHEA
D-Galactose => L-Histidine; enzyme: PTS system galactose-specific EIIB component; found in 1 microbe; source RHEA
Cellobiose => L-Histidine; enzyme: PTS system oligo-beta-mannoside-specific EIIB component; found in 4 microbes, among them Bacillus subtilis, Aeromonas hydrophila, Geobacillus stearothermophilus, Lactococcus lactis; source RHEA
D-Maltose => L-Histidine; enzyme: PTS system maltose-specific EIICB component; found in 2 microbes, among them Escherichia coli, Bacillus subtilis; source RHEA
Phosphate => alpha-D-mannose 1-phosphate; enzyme: 1,2-beta-oligomannan phosphorylase; found in 1 microbe, among them Thermoanaerobacter sp. X514; source RHEA
Adenosine triphosphate => Hydrogen Ion; enzyme: Sphingoid long chain base kinase 4; found in 3 microbes, among them Schizosaccharomyces pombe, Saccharomyces cerevisiae; source RHEA
Adenosine triphosphate => ADP; enzyme: Putative [LysW]-aminoadipate/[LysW]-glutamate kinase; found in 23 microbes, among them Cenarchaeum symbiosum, Pyrobaculum islandicum, Pyrobaculum calidifontis, Pyrobaculum arsenaticum, Metallosphaera sedula, Ignicoccus hospitalis, Caldivirga maquilingensis, Nitrosopumilus maritimus, Thermoproteus neutrophilus, Sulfolobus islandicus, Pyrococcus horikoshii, Sulfolobus acidocaldarius, Pyrococcus furiosus, Pyrobaculum aerophilum, Sulfolobus tokodaii, Sulfolobus solfataricus, Pyrococcus abyssi, Aeropyrum pernix; source RHEA
Adenosine triphosphate => Hydrogen Ion; enzyme: Polyribonucleotide 5'-hydroxyl-kinase PH0197; found in 5 microbes, among them Pyrococcus horikoshii, Methanocaldococcus jannaschii, Thermococcus kodakarensis, Pyrococcus furiosus, Pyrococcus abyssi; source RHEA
2'-Deoxyadenosine 3'-phosphate => Deoxyadenosine; enzyme: Polynucleotide kinase; found in 1 microbe, among them Escherichia virus T4; source RHEA
2'-Deoxyguanosine 3'-phosphate => Deoxyguanosine; enzyme: Polynucleotide kinase; found in 1 microbe, among them Escherichia virus T4; source RHEA
2'-Deoxycytidine 3'-phosphate => Deoxycytidine; enzyme: Polynucleotide kinase; found in 1 microbe, among them Escherichia virus T4; source RHEA
2'-Deoxyuridine 3'-phosphate => 2'-Deoxyuridine; enzyme: Polynucleotide kinase; found in 1 microbe, among them Escherichia virus T4; source RHEA
Deoxyadenosine monophosphate => 2'-Deoxyadenosine 5'-diphosphate; enzyme: Deoxynucleotide monophosphate kinase; found in 4 microbes, among them Escherichia virus T4, Escherichia virus T5, Escherichia virus RB69; source RHEA
2'-Deoxyguanosine 5'-monophosphate => 2'-Deoxyguanosine 5'-diphosphate; enzyme: Deoxynucleotide monophosphate kinase; found in 4 microbes, among them Escherichia virus T4, Escherichia virus T5, Escherichia virus RB69; source RHEA
2'-Deoxyuridine 5'-phosphate => Deoxyuridine-5'-diphosphate; enzyme: Deoxynucleotide monophosphate kinase; found in 4 microbes, among them Escherichia virus T4, Escherichia virus T5, Escherichia virus RB69; source RHEA
2'-Deoxycytidine 5'-phosphate => 2'-Deoxycytidine 5'-diphosphate; enzyme: Deoxynucleotide monophosphate kinase; found in 4 microbes, among them Escherichia virus T4, Escherichia virus T5, Escherichia virus RB69; source RHEA
Uridine 5'-diphosphate => Uridine triphosphate; enzyme: Nucleoside diphosphate kinase; found in 663 microbes, among them Hyperthermus butylicus, labreanum, marisnigri, Staphylothermus marinus, Metallosphaera sedula, Methanobrevibacter smithii, Methanoregula boonei, Ignicoccus hospitalis, Halobacterium salinarum, Methanosphaerula palustris, Halorubrum lacusprofundi, Sulfolobus islandicus, Methanothermobacter thermautotrophicus, Archaeoglobus fulgidus, Pyrococcus horikoshii, Methanocella arvoryzae, Methanococcoides burtonii, Haloquadratum walsbyi, Methanospirillum hungatei, Methanosphaera stadtmanae, Natronomonas pharaonis, Methanosarcina barkeri, Sulfolobus acidocaldarius, Methanocaldococcus jannaschii, Thermococcus kodakarensis, Haloarcula marismortui, Picrophilus torridus, Methanococcus maripaludis, Methanosarcina mazei, Methanosarcina acetivorans, Methanopyrus kandleri, Pyrococcus furiosus, Pyrobaculum aerophilum, Sulfolobus tokodaii, Thermoplasma volcanium, Sulfolobus solfataricus, Thermoplasma acidophilum, Pyrococcus abyssi, Aeropyrum pernix, Listeria welshimeri, Burkholderia cenocepacia, Aeromonas hydrophila, Shewanella sp. ANA-3, Gramella forsetii, Mycobacterium ulcerans, Francisella tularensis, Mycobacterium avium, Campylobacter fetus, Escherichia coli, Pelobacter carbinolicus, Paracoccus denitrificans, Chlorobium phaeobacteroides, Yersinia enterocolitica, Azoarcus sp. BH72, Mycobacterium bovis, Neisseria meningitidis, Shewanella sp. W3-18-1, Shewanella amazonensis, Nocardioides sp. JS614, Psychromonas ingrahamii, Mycobacterium vanbaalenii, Acidovorax citrulli, Marinobacter nauticus, bacilliformis, Burkholderia mallei, Desulfovibrio vulgaris, Polaromonas naphthalenivorans, Campylobacter jejuni, Acidovorax sp. JS42, Verminephrobacter eiseniae, Halorhodospira halophila, Prochlorococcus marinus, Methylibium petroleiphilum, Shewanella baltica, Clostridium thermocellum, Acinetobacter baumannii, Actinobacillus pleuropneumoniae, Burkholderia pseudomallei, Rhodobacter sphaeroides, Shewanella loihica, Saccharopolyspora erythraea, Herminiimonas arsenicoxydans, Desulfotomaculum reducens, Burkholderia vietnamiensis, Corynebacterium glutamicum, Aeromonas salmonicida, Polynucleobacter necessarius, Mycobacterium gilvum, Yersinia pestis, Stutzerimonas stutzeri, Enterobacter sp. 638, mendocina, Shewanella putrefaciens, Bradyrhizobium sp. ORS278, Orientia tsutsugamushi, Pelotomaculum thermopropionicum, Bradyrhizobium sp. BTAi1, Vibrio cholerae, Flavobacterium johnsoniae, Dehalococcoides sp. BAV1, Acidiphilium cryptum, Geobacter uraniireducens, Synechococcus sp. WH 7803, Legionella pneumophila, Staphylococcus aureus, Mycobacterium tuberculosis, Haemophilus influenzae, Roseiflexus sp. RS-1, Sphingomonas wittichii, Brucella ovis, Pseudomonas putida, Psychrobacter sp. PRwf-1, Flavobacterium psychrophilum, Parabacteroides distasonis, Thermosipho melanesiensis, Nitratiruptor sp. SB155-2, Sulfurovum sp. NBC37-1, Janthinobacterium sp. Marseille, Klebsiella pneumoniae, Sinorhizobium medicae, Pseudomonas aeruginosa, Actinobacillus succinogenes, Marinomonas sp. MWYL1, Ochrobactrum anthropi, pseudotuberculosis, Campylobacter curvus, Anaeromyxobacter sp. Fw109-5, Fervidobacterium nodosum, Parvibaculum lavamentivorans, Campylobacter hominis, Xanthobacter autotrophicus, Cronobacter sakazakii, Vibrio campbellii, Roseiflexus castenholzii, Campylobacter concisus, Citrobacter koseri, Arcobacter butzleri, Rickettsia canadensis, Shewanella sediminis, Serratia proteamaculans, Rickettsia akari, Rickettsia rickettsii, Rickettsia bellii, Shewanella pealeana, Azorhizobium caulinodans, Frankia sp. EAN1pec, Dinoroseobacter shibae; source RHEA
Uridine 5'-diphosphate => Cytidine triphosphate; enzyme: Nucleoside diphosphate kinase; found in 663 microbes, among them Hyperthermus butylicus, labreanum, marisnigri, Staphylothermus marinus, Metallosphaera sedula, Methanobrevibacter smithii, Methanoregula boonei, Ignicoccus hospitalis, Halobacterium salinarum, Methanosphaerula palustris, Halorubrum lacusprofundi, Sulfolobus islandicus, Methanothermobacter thermautotrophicus, Archaeoglobus fulgidus, Pyrococcus horikoshii, Methanocella arvoryzae, Methanococcoides burtonii, Haloquadratum walsbyi, Methanospirillum hungatei, Methanosphaera stadtmanae, Natronomonas pharaonis, Methanosarcina barkeri, Sulfolobus acidocaldarius, Methanocaldococcus jannaschii, Thermococcus kodakarensis, Haloarcula marismortui, Picrophilus torridus, Methanococcus maripaludis, Methanosarcina mazei, Methanosarcina acetivorans, Methanopyrus kandleri, Pyrococcus furiosus, Pyrobaculum aerophilum, Sulfolobus tokodaii, Thermoplasma volcanium, Sulfolobus solfataricus, Thermoplasma acidophilum, Pyrococcus abyssi, Aeropyrum pernix, Listeria welshimeri, Burkholderia cenocepacia, Aeromonas hydrophila, Shewanella sp. ANA-3, Gramella forsetii, Mycobacterium ulcerans, Francisella tularensis, Mycobacterium avium, Campylobacter fetus, Escherichia coli, Pelobacter carbinolicus, Paracoccus denitrificans, Chlorobium phaeobacteroides, Yersinia enterocolitica, Azoarcus sp. BH72, Mycobacterium bovis, Neisseria meningitidis, Shewanella sp. W3-18-1, Shewanella amazonensis, Nocardioides sp. JS614, Psychromonas ingrahamii, Mycobacterium vanbaalenii, Acidovorax citrulli, Marinobacter nauticus, bacilliformis, Burkholderia mallei, Desulfovibrio vulgaris, Polaromonas naphthalenivorans, Campylobacter jejuni, Acidovorax sp. JS42, Verminephrobacter eiseniae, Halorhodospira halophila, Prochlorococcus marinus, Methylibium petroleiphilum, Shewanella baltica, Clostridium thermocellum, Acinetobacter baumannii, Actinobacillus pleuropneumoniae, Burkholderia pseudomallei, Rhodobacter sphaeroides, Shewanella loihica, Saccharopolyspora erythraea, Herminiimonas arsenicoxydans, Desulfotomaculum reducens, Burkholderia vietnamiensis, Corynebacterium glutamicum, Aeromonas salmonicida, Polynucleobacter necessarius, Mycobacterium gilvum, Yersinia pestis, Stutzerimonas stutzeri, Enterobacter sp. 638, mendocina, Shewanella putrefaciens, Bradyrhizobium sp. ORS278, Orientia tsutsugamushi, Pelotomaculum thermopropionicum, Bradyrhizobium sp. BTAi1, Vibrio cholerae, Flavobacterium johnsoniae, Dehalococcoides sp. BAV1, Acidiphilium cryptum, Geobacter uraniireducens, Synechococcus sp. WH 7803, Legionella pneumophila, Staphylococcus aureus, Mycobacterium tuberculosis, Haemophilus influenzae, Roseiflexus sp. RS-1, Sphingomonas wittichii, Brucella ovis, Pseudomonas putida, Psychrobacter sp. PRwf-1, Flavobacterium psychrophilum, Parabacteroides distasonis, Thermosipho melanesiensis, Nitratiruptor sp. SB155-2, Sulfurovum sp. NBC37-1, Janthinobacterium sp. Marseille, Klebsiella pneumoniae, Sinorhizobium medicae, Pseudomonas aeruginosa, Actinobacillus succinogenes, Marinomonas sp. MWYL1, Ochrobactrum anthropi, pseudotuberculosis, Campylobacter curvus, Anaeromyxobacter sp. Fw109-5, Fervidobacterium nodosum, Parvibaculum lavamentivorans, Campylobacter hominis, Xanthobacter autotrophicus, Cronobacter sakazakii, Vibrio campbellii, Roseiflexus castenholzii, Campylobacter concisus, Citrobacter koseri, Arcobacter butzleri, Rickettsia canadensis, Shewanella sediminis, Serratia proteamaculans, Rickettsia akari, Rickettsia rickettsii, Rickettsia bellii, Shewanella pealeana, Azorhizobium caulinodans, Frankia sp. EAN1pec, Dinoroseobacter shibae; source RHEA
Guanosine 3',5'-bis(diphosphate) => Guanosine triphosphate; enzyme: Nucleoside diphosphate kinase; found in 663 microbes, among them Hyperthermus butylicus, labreanum, marisnigri, Staphylothermus marinus, Metallosphaera sedula, Methanobrevibacter smithii, Methanoregula boonei, Ignicoccus hospitalis, Halobacterium salinarum, Methanosphaerula palustris, Halorubrum lacusprofundi, Sulfolobus islandicus, Methanothermobacter thermautotrophicus, Archaeoglobus fulgidus, Pyrococcus horikoshii, Methanocella arvoryzae, Methanococcoides burtonii, Haloquadratum walsbyi, Methanospirillum hungatei, Methanosphaera stadtmanae, Natronomonas pharaonis, Methanosarcina barkeri, Sulfolobus acidocaldarius, Methanocaldococcus jannaschii, Thermococcus kodakarensis, Haloarcula marismortui, Picrophilus torridus, Methanococcus maripaludis, Methanosarcina mazei, Methanosarcina acetivorans, Methanopyrus kandleri, Pyrococcus furiosus, Pyrobaculum aerophilum, Sulfolobus tokodaii, Thermoplasma volcanium, Sulfolobus solfataricus, Thermoplasma acidophilum, Pyrococcus abyssi, Aeropyrum pernix, Listeria welshimeri, Burkholderia cenocepacia, Aeromonas hydrophila, Shewanella sp. ANA-3, Gramella forsetii, Mycobacterium ulcerans, Francisella tularensis, Mycobacterium avium, Campylobacter fetus, Escherichia coli, Pelobacter carbinolicus, Paracoccus denitrificans, Chlorobium phaeobacteroides, Yersinia enterocolitica, Azoarcus sp. BH72, Mycobacterium bovis, Neisseria meningitidis, Shewanella sp. W3-18-1, Shewanella amazonensis, Nocardioides sp. JS614, Psychromonas ingrahamii, Mycobacterium vanbaalenii, Acidovorax citrulli, Marinobacter nauticus, bacilliformis, Burkholderia mallei, Desulfovibrio vulgaris, Polaromonas naphthalenivorans, Campylobacter jejuni, Acidovorax sp. JS42, Verminephrobacter eiseniae, Halorhodospira halophila, Prochlorococcus marinus, Methylibium petroleiphilum, Shewanella baltica, Clostridium thermocellum, Acinetobacter baumannii, Actinobacillus pleuropneumoniae, Burkholderia pseudomallei, Rhodobacter sphaeroides, Shewanella loihica, Saccharopolyspora erythraea, Herminiimonas arsenicoxydans, Desulfotomaculum reducens, Burkholderia vietnamiensis, Corynebacterium glutamicum, Aeromonas salmonicida, Polynucleobacter necessarius, Mycobacterium gilvum, Yersinia pestis, Stutzerimonas stutzeri, Enterobacter sp. 638, mendocina, Shewanella putrefaciens, Bradyrhizobium sp. ORS278, Orientia tsutsugamushi, Pelotomaculum thermopropionicum, Bradyrhizobium sp. BTAi1, Vibrio cholerae, Flavobacterium johnsoniae, Dehalococcoides sp. BAV1, Acidiphilium cryptum, Geobacter uraniireducens, Synechococcus sp. WH 7803, Legionella pneumophila, Staphylococcus aureus, Mycobacterium tuberculosis, Haemophilus influenzae, Roseiflexus sp. RS-1, Sphingomonas wittichii, Brucella ovis, Pseudomonas putida, Psychrobacter sp. PRwf-1, Flavobacterium psychrophilum, Parabacteroides distasonis, Thermosipho melanesiensis, Nitratiruptor sp. SB155-2, Sulfurovum sp. NBC37-1, Janthinobacterium sp. Marseille, Klebsiella pneumoniae, Sinorhizobium medicae, Pseudomonas aeruginosa, Actinobacillus succinogenes, Marinomonas sp. MWYL1, Ochrobactrum anthropi, pseudotuberculosis, Campylobacter curvus, Anaeromyxobacter sp. Fw109-5, Fervidobacterium nodosum, Parvibaculum lavamentivorans, Campylobacter hominis, Xanthobacter autotrophicus, Cronobacter sakazakii, Vibrio campbellii, Roseiflexus castenholzii, Campylobacter concisus, Citrobacter koseri, Arcobacter butzleri, Rickettsia canadensis, Shewanella sediminis, Serratia proteamaculans, Rickettsia akari, Rickettsia rickettsii, Rickettsia bellii, Shewanella pealeana, Azorhizobium caulinodans, Frankia sp. EAN1pec, Dinoroseobacter shibae; source RHEA
Deoxycytidine => Uridine 5'-diphosphate; enzyme: Deoxyadenosine/deoxycytidine kinase; found in 3 microbes, among them Bacillus subtilis; source RHEA
Deoxycytidine => dCMP; enzyme: Deoxyadenosine/deoxycytidine kinase; found in 3 microbes, among them Bacillus subtilis; source RHEA
Deoxycytidine => Guanosine 3',5'-bis(diphosphate); enzyme: Deoxyadenosine/deoxycytidine kinase; found in 3 microbes, among them Bacillus subtilis; source RHEA
Deoxyuridine-5'-diphosphate => Deoxyuridine triphosphate; enzyme: Nucleoside diphosphate kinase; found in 663 microbes, among them Hyperthermus butylicus, labreanum, marisnigri, Staphylothermus marinus, Metallosphaera sedula, Methanobrevibacter smithii, Methanoregula boonei, Ignicoccus hospitalis, Halobacterium salinarum, Methanosphaerula palustris, Halorubrum lacusprofundi, Sulfolobus islandicus, Methanothermobacter thermautotrophicus, Archaeoglobus fulgidus, Pyrococcus horikoshii, Methanocella arvoryzae, Methanococcoides burtonii, Haloquadratum walsbyi, Methanospirillum hungatei, Methanosphaera stadtmanae, Natronomonas pharaonis, Methanosarcina barkeri, Sulfolobus acidocaldarius, Methanocaldococcus jannaschii, Thermococcus kodakarensis, Haloarcula marismortui, Picrophilus torridus, Methanococcus maripaludis, Methanosarcina mazei, Methanosarcina acetivorans, Methanopyrus kandleri, Pyrococcus furiosus, Pyrobaculum aerophilum, Sulfolobus tokodaii, Thermoplasma volcanium, Sulfolobus solfataricus, Thermoplasma acidophilum, Pyrococcus abyssi, Aeropyrum pernix, Listeria welshimeri, Burkholderia cenocepacia, Aeromonas hydrophila, Shewanella sp. ANA-3, Gramella forsetii, Mycobacterium ulcerans, Francisella tularensis, Mycobacterium avium, Campylobacter fetus, Escherichia coli, Pelobacter carbinolicus, Paracoccus denitrificans, Chlorobium phaeobacteroides, Yersinia enterocolitica, Azoarcus sp. BH72, Mycobacterium bovis, Neisseria meningitidis, Shewanella sp. W3-18-1, Shewanella amazonensis, Nocardioides sp. JS614, Psychromonas ingrahamii, Mycobacterium vanbaalenii, Acidovorax citrulli, Marinobacter nauticus, bacilliformis, Burkholderia mallei, Desulfovibrio vulgaris, Polaromonas naphthalenivorans, Campylobacter jejuni, Acidovorax sp. JS42, Verminephrobacter eiseniae, Halorhodospira halophila, Prochlorococcus marinus, Methylibium petroleiphilum, Shewanella baltica, Clostridium thermocellum, Acinetobacter baumannii, Actinobacillus pleuropneumoniae, Burkholderia pseudomallei, Rhodobacter sphaeroides, Shewanella loihica, Saccharopolyspora erythraea, Herminiimonas arsenicoxydans, Desulfotomaculum reducens, Burkholderia vietnamiensis, Corynebacterium glutamicum, Aeromonas salmonicida, Polynucleobacter necessarius, Mycobacterium gilvum, Yersinia pestis, Stutzerimonas stutzeri, Enterobacter sp. 638, mendocina, Shewanella putrefaciens, Bradyrhizobium sp. ORS278, Orientia tsutsugamushi, Pelotomaculum thermopropionicum, Bradyrhizobium sp. BTAi1, Vibrio cholerae, Flavobacterium johnsoniae, Dehalococcoides sp. BAV1, Acidiphilium cryptum, Geobacter uraniireducens, Synechococcus sp. WH 7803, Legionella pneumophila, Staphylococcus aureus, Mycobacterium tuberculosis, Haemophilus influenzae, Roseiflexus sp. RS-1, Sphingomonas wittichii, Brucella ovis, Pseudomonas putida, Psychrobacter sp. PRwf-1, Flavobacterium psychrophilum, Parabacteroides distasonis, Thermosipho melanesiensis, Nitratiruptor sp. SB155-2, Sulfurovum sp. NBC37-1, Janthinobacterium sp. Marseille, Klebsiella pneumoniae, Sinorhizobium medicae, Pseudomonas aeruginosa, Actinobacillus succinogenes, Marinomonas sp. MWYL1, Ochrobactrum anthropi, pseudotuberculosis, Campylobacter curvus, Anaeromyxobacter sp. Fw109-5, Fervidobacterium nodosum, Parvibaculum lavamentivorans, Campylobacter hominis, Xanthobacter autotrophicus, Cronobacter sakazakii, Vibrio campbellii, Roseiflexus castenholzii, Campylobacter concisus, Citrobacter koseri, Arcobacter butzleri, Rickettsia canadensis, Shewanella sediminis, Serratia proteamaculans, Rickettsia akari, Rickettsia rickettsii, Rickettsia bellii, Shewanella pealeana, Azorhizobium caulinodans, Frankia sp. EAN1pec, Dinoroseobacter shibae; source RHEA
2'-Deoxycytidine 5'-diphosphate => Deoxycytidine 5'-triphosphate; enzyme: Nucleoside diphosphate kinase; found in 663 microbes, among them Hyperthermus butylicus, labreanum, marisnigri, Staphylothermus marinus, Metallosphaera sedula, Methanobrevibacter smithii, Methanoregula boonei, Ignicoccus hospitalis, Halobacterium salinarum, Methanosphaerula palustris, Halorubrum lacusprofundi, Sulfolobus islandicus, Methanothermobacter thermautotrophicus, Archaeoglobus fulgidus, Pyrococcus horikoshii, Methanocella arvoryzae, Methanococcoides burtonii, Haloquadratum walsbyi, Methanospirillum hungatei, Methanosphaera stadtmanae, Natronomonas pharaonis, Methanosarcina barkeri, Sulfolobus acidocaldarius, Methanocaldococcus jannaschii, Thermococcus kodakarensis, Haloarcula marismortui, Picrophilus torridus, Methanococcus maripaludis, Methanosarcina mazei, Methanosarcina acetivorans, Methanopyrus kandleri, Pyrococcus furiosus, Pyrobaculum aerophilum, Sulfolobus tokodaii, Thermoplasma volcanium, Sulfolobus solfataricus, Thermoplasma acidophilum, Pyrococcus abyssi, Aeropyrum pernix, Listeria welshimeri, Burkholderia cenocepacia, Aeromonas hydrophila, Shewanella sp. ANA-3, Gramella forsetii, Mycobacterium ulcerans, Francisella tularensis, Mycobacterium avium, Campylobacter fetus, Escherichia coli, Pelobacter carbinolicus, Paracoccus denitrificans, Chlorobium phaeobacteroides, Yersinia enterocolitica, Azoarcus sp. BH72, Mycobacterium bovis, Neisseria meningitidis, Shewanella sp. W3-18-1, Shewanella amazonensis, Nocardioides sp. JS614, Psychromonas ingrahamii, Mycobacterium vanbaalenii, Acidovorax citrulli, Marinobacter nauticus, bacilliformis, Burkholderia mallei, Desulfovibrio vulgaris, Polaromonas naphthalenivorans, Campylobacter jejuni, Acidovorax sp. JS42, Verminephrobacter eiseniae, Halorhodospira halophila, Prochlorococcus marinus, Methylibium petroleiphilum, Shewanella baltica, Clostridium thermocellum, Acinetobacter baumannii, Actinobacillus pleuropneumoniae, Burkholderia pseudomallei, Rhodobacter sphaeroides, Shewanella loihica, Saccharopolyspora erythraea, Herminiimonas arsenicoxydans, Desulfotomaculum reducens, Burkholderia vietnamiensis, Corynebacterium glutamicum, Aeromonas salmonicida, Polynucleobacter necessarius, Mycobacterium gilvum, Yersinia pestis, Stutzerimonas stutzeri, Enterobacter sp. 638, mendocina, Shewanella putrefaciens, Bradyrhizobium sp. ORS278, Orientia tsutsugamushi, Pelotomaculum thermopropionicum, Bradyrhizobium sp. BTAi1, Vibrio cholerae, Flavobacterium johnsoniae, Dehalococcoides sp. BAV1, Acidiphilium cryptum, Geobacter uraniireducens, Synechococcus sp. WH 7803, Legionella pneumophila, Staphylococcus aureus, Mycobacterium tuberculosis, Haemophilus influenzae, Roseiflexus sp. RS-1, Sphingomonas wittichii, Brucella ovis, Pseudomonas putida, Psychrobacter sp. PRwf-1, Flavobacterium psychrophilum, Parabacteroides distasonis, Thermosipho melanesiensis, Nitratiruptor sp. SB155-2, Sulfurovum sp. NBC37-1, Janthinobacterium sp. Marseille, Klebsiella pneumoniae, Sinorhizobium medicae, Pseudomonas aeruginosa, Actinobacillus succinogenes, Marinomonas sp. MWYL1, Ochrobactrum anthropi, pseudotuberculosis, Campylobacter curvus, Anaeromyxobacter sp. Fw109-5, Fervidobacterium nodosum, Parvibaculum lavamentivorans, Campylobacter hominis, Xanthobacter autotrophicus, Cronobacter sakazakii, Vibrio campbellii, Roseiflexus castenholzii, Campylobacter concisus, Citrobacter koseri, Arcobacter butzleri, Rickettsia canadensis, Shewanella sediminis, Serratia proteamaculans, Rickettsia akari, Rickettsia rickettsii, Rickettsia bellii, Shewanella pealeana, Azorhizobium caulinodans, Frankia sp. EAN1pec, Dinoroseobacter shibae; source RHEA
2'-Deoxyadenosine 5'-diphosphate => Deoxyadenosine triphosphate; enzyme: Nucleoside diphosphate kinase; found in 663 microbes, among them Hyperthermus butylicus, labreanum, marisnigri, Staphylothermus marinus, Metallosphaera sedula, Methanobrevibacter smithii, Methanoregula boonei, Ignicoccus hospitalis, Halobacterium salinarum, Methanosphaerula palustris, Halorubrum lacusprofundi, Sulfolobus islandicus, Methanothermobacter thermautotrophicus, Archaeoglobus fulgidus, Pyrococcus horikoshii, Methanocella arvoryzae, Methanococcoides burtonii, Haloquadratum walsbyi, Methanospirillum hungatei, Methanosphaera stadtmanae, Natronomonas pharaonis, Methanosarcina barkeri, Sulfolobus acidocaldarius, Methanocaldococcus jannaschii, Thermococcus kodakarensis, Haloarcula marismortui, Picrophilus torridus, Methanococcus maripaludis, Methanosarcina mazei, Methanosarcina acetivorans, Methanopyrus kandleri, Pyrococcus furiosus, Pyrobaculum aerophilum, Sulfolobus tokodaii, Thermoplasma volcanium, Sulfolobus solfataricus, Thermoplasma acidophilum, Pyrococcus abyssi, Aeropyrum pernix, Listeria welshimeri, Burkholderia cenocepacia, Aeromonas hydrophila, Shewanella sp. ANA-3, Gramella forsetii, Mycobacterium ulcerans, Francisella tularensis, Mycobacterium avium, Campylobacter fetus, Escherichia coli, Pelobacter carbinolicus, Paracoccus denitrificans, Chlorobium phaeobacteroides, Yersinia enterocolitica, Azoarcus sp. BH72, Mycobacterium bovis, Neisseria meningitidis, Shewanella sp. W3-18-1, Shewanella amazonensis, Nocardioides sp. JS614, Psychromonas ingrahamii, Mycobacterium vanbaalenii, Acidovorax citrulli, Marinobacter nauticus, bacilliformis, Burkholderia mallei, Desulfovibrio vulgaris, Polaromonas naphthalenivorans, Campylobacter jejuni, Acidovorax sp. JS42, Verminephrobacter eiseniae, Halorhodospira halophila, Prochlorococcus marinus, Methylibium petroleiphilum, Shewanella baltica, Clostridium thermocellum, Acinetobacter baumannii, Actinobacillus pleuropneumoniae, Burkholderia pseudomallei, Rhodobacter sphaeroides, Shewanella loihica, Saccharopolyspora erythraea, Herminiimonas arsenicoxydans, Desulfotomaculum reducens, Burkholderia vietnamiensis, Corynebacterium glutamicum, Aeromonas salmonicida, Polynucleobacter necessarius, Mycobacterium gilvum, Yersinia pestis, Stutzerimonas stutzeri, Enterobacter sp. 638, mendocina, Shewanella putrefaciens, Bradyrhizobium sp. ORS278, Orientia tsutsugamushi, Pelotomaculum thermopropionicum, Bradyrhizobium sp. BTAi1, Vibrio cholerae, Flavobacterium johnsoniae, Dehalococcoides sp. BAV1, Acidiphilium cryptum, Geobacter uraniireducens, Synechococcus sp. WH 7803, Legionella pneumophila, Staphylococcus aureus, Mycobacterium tuberculosis, Haemophilus influenzae, Roseiflexus sp. RS-1, Sphingomonas wittichii, Brucella ovis, Pseudomonas putida, Psychrobacter sp. PRwf-1, Flavobacterium psychrophilum, Parabacteroides distasonis, Thermosipho melanesiensis, Nitratiruptor sp. SB155-2, Sulfurovum sp. NBC37-1, Janthinobacterium sp. Marseille, Klebsiella pneumoniae, Sinorhizobium medicae, Pseudomonas aeruginosa, Actinobacillus succinogenes, Marinomonas sp. MWYL1, Ochrobactrum anthropi, pseudotuberculosis, Campylobacter curvus, Anaeromyxobacter sp. Fw109-5, Fervidobacterium nodosum, Parvibaculum lavamentivorans, Campylobacter hominis, Xanthobacter autotrophicus, Cronobacter sakazakii, Vibrio campbellii, Roseiflexus castenholzii, Campylobacter concisus, Citrobacter koseri, Arcobacter butzleri, Rickettsia canadensis, Shewanella sediminis, Serratia proteamaculans, Rickettsia akari, Rickettsia rickettsii, Rickettsia bellii, Shewanella pealeana, Azorhizobium caulinodans, Frankia sp. EAN1pec, Dinoroseobacter shibae; source RHEA
2'-Deoxyguanosine 5'-diphosphate => 2'-Deoxyguanosine 5'-triphosphate; enzyme: Nucleoside diphosphate kinase; found in 663 microbes, among them Hyperthermus butylicus, labreanum, marisnigri, Staphylothermus marinus, Metallosphaera sedula, Methanobrevibacter smithii, Methanoregula boonei, Ignicoccus hospitalis, Halobacterium salinarum, Methanosphaerula palustris, Halorubrum lacusprofundi, Sulfolobus islandicus, Methanothermobacter thermautotrophicus, Archaeoglobus fulgidus, Pyrococcus horikoshii, Methanocella arvoryzae, Methanococcoides burtonii, Haloquadratum walsbyi, Methanospirillum hungatei, Methanosphaera stadtmanae, Natronomonas pharaonis, Methanosarcina barkeri, Sulfolobus acidocaldarius, Methanocaldococcus jannaschii, Thermococcus kodakarensis, Haloarcula marismortui, Picrophilus torridus, Methanococcus maripaludis, Methanosarcina mazei, Methanosarcina acetivorans, Methanopyrus kandleri, Pyrococcus furiosus, Pyrobaculum aerophilum, Sulfolobus tokodaii, Thermoplasma volcanium, Sulfolobus solfataricus, Thermoplasma acidophilum, Pyrococcus abyssi, Aeropyrum pernix, Listeria welshimeri, Burkholderia cenocepacia, Aeromonas hydrophila, Shewanella sp. ANA-3, Gramella forsetii, Mycobacterium ulcerans, Francisella tularensis, Mycobacterium avium, Campylobacter fetus, Escherichia coli, Pelobacter carbinolicus, Paracoccus denitrificans, Chlorobium phaeobacteroides, Yersinia enterocolitica, Azoarcus sp. BH72, Mycobacterium bovis, Neisseria meningitidis, Shewanella sp. W3-18-1, Shewanella amazonensis, Nocardioides sp. JS614, Psychromonas ingrahamii, Mycobacterium vanbaalenii, Acidovorax citrulli, Marinobacter nauticus, bacilliformis, Burkholderia mallei, Desulfovibrio vulgaris, Polaromonas naphthalenivorans, Campylobacter jejuni, Acidovorax sp. JS42, Verminephrobacter eiseniae, Halorhodospira halophila, Prochlorococcus marinus, Methylibium petroleiphilum, Shewanella baltica, Clostridium thermocellum, Acinetobacter baumannii, Actinobacillus pleuropneumoniae, Burkholderia pseudomallei, Rhodobacter sphaeroides, Shewanella loihica, Saccharopolyspora erythraea, Herminiimonas arsenicoxydans, Desulfotomaculum reducens, Burkholderia vietnamiensis, Corynebacterium glutamicum, Aeromonas salmonicida, Polynucleobacter necessarius, Mycobacterium gilvum, Yersinia pestis, Stutzerimonas stutzeri, Enterobacter sp. 638, mendocina, Shewanella putrefaciens, Bradyrhizobium sp. ORS278, Orientia tsutsugamushi, Pelotomaculum thermopropionicum, Bradyrhizobium sp. BTAi1, Vibrio cholerae, Flavobacterium johnsoniae, Dehalococcoides sp. BAV1, Acidiphilium cryptum, Geobacter uraniireducens, Synechococcus sp. WH 7803, Legionella pneumophila, Staphylococcus aureus, Mycobacterium tuberculosis, Haemophilus influenzae, Roseiflexus sp. RS-1, Sphingomonas wittichii, Brucella ovis, Pseudomonas putida, Psychrobacter sp. PRwf-1, Flavobacterium psychrophilum, Parabacteroides distasonis, Thermosipho melanesiensis, Nitratiruptor sp. SB155-2, Sulfurovum sp. NBC37-1, Janthinobacterium sp. Marseille, Klebsiella pneumoniae, Sinorhizobium medicae, Pseudomonas aeruginosa, Actinobacillus succinogenes, Marinomonas sp. MWYL1, Ochrobactrum anthropi, pseudotuberculosis, Campylobacter curvus, Anaeromyxobacter sp. Fw109-5, Fervidobacterium nodosum, Parvibaculum lavamentivorans, Campylobacter hominis, Xanthobacter autotrophicus, Cronobacter sakazakii, Vibrio campbellii, Roseiflexus castenholzii, Campylobacter concisus, Citrobacter koseri, Arcobacter butzleri, Rickettsia canadensis, Shewanella sediminis, Serratia proteamaculans, Rickettsia akari, Rickettsia rickettsii, Rickettsia bellii, Shewanella pealeana, Azorhizobium caulinodans, Frankia sp. EAN1pec, Dinoroseobacter shibae; source RHEA